adenosylcobinamide-GDP salvage from cobinamide I (MetaCyc pathway)

5 reactions in ModelSEED biochemistry, ordered through shared intermediates.

1. ATP + Adenosyl cobinamide <=> ADP + H+ + Adenosyl cobinamide phosphate
  R05221, rxn03536; EC 2.7.1.156
2. GTP + H+ + Adenosyl cobinamide phosphate <=> PPi + Adenosylcobinamide-GDP
  R05222, rxn03537; EC 2.7.7.62
3. Reduced-Flavoproteins + 2 [corrinoid adenosyltranferase]-cob(II)inamide <=> 3 H+ + Oxidized-Flavoproteins + 2 [corrinoid adenosyltranferase]-cob(I)inamide
  unnamed reaction, rxn41511
4. 2 ATP + 2 H+ + 2 [corrinoid adenosyltranferase]-cob(I)inamide <=> 2 Triphosphate + 2 Adenosyl cobinamide + 2 RH
  unnamed reaction, rxn46140
5. RH + Cbi(II) <=> [corrinoid adenosyltranferase]-cob(II)inamide
  unnamed reaction, rxn47961

Classes: Adenosylcobalamin Salvage from Cobinamide; Cobinamide Salvage; Cobamide Biosynthesis; Vitamin Biosynthesis; Cofactor, Prosthetic Group, Electron Carrier, and Vitamin Biosynthesis

Contained in: superpathway of adenosylcobalamin salvage from cobinamide I